Pathway: glycine biosynthesis
Organism: Christiangramia forsetii (strain DSM 17595 / CGMCC 1.15422 / KT0803) (Gramella forsetii)

Class: Amino-acid biosynthesis

Sub-pathway: glycine from L-serine
Step 1 of 1: Serine hydroxymethyltransferase, gene glyA (GFO_2262), UniProt A0M3N2, EC 2.1.2.1
  (6R)-5,10-methylene-5,6,7,8-tetrahydrofolate + glycine + H2O = (6S)-5,6,7,8-tetrahydrofolate + L-serine [RHEA:15481]
  Cofactors: pyridoxal 5'-phosphate
  Location: Cytoplasm
  Function: Catalyzes the reversible interconversion of serine and glycine with tetrahydrofolate (THF) serving as the one-carbon carrier. This reaction serves as the major source of one-carbon groups required for the biosynthesis of purines, thymidylate, methionine, and other important biomolecules. Also exhibits THF-independent aldolase activity toward beta-hydroxyamino acids, producing glycine and aldehydes, via a retro-aldol mechanism.
  Evidence for the pathway: by sequence model
